oxidized [2Fe-2S]-[putidaredoxin] (cpd42644) in ModelSEED biochemistry

Formed in:
- O2 + 2 H+ + D-Camphor + 2 reduced [2Fe-2S]-[putidaredoxin] <=> H2O + (+)-exo-5-Hydroxycamphor + 2 oxidized [2Fe-2S]-[putidaredoxin] (rxn48840)
- O2 + 2 H+ + D-Camphor + 2 reduced [2Fe-2S]-[putidaredoxin] <=> H2O + (+)-6-endo-hydroxycamphor + 2 oxidized [2Fe-2S]-[putidaredoxin] (rxn50136)
- NAD + H+ + 2 reduced [2Fe-2S]-[putidaredoxin] <=> NADH + 2 oxidized [2Fe-2S]-[putidaredoxin] (rxn50137)